Organism: Homo sapiens
Source: CollecTRI2
Regulator class: transcription cofactor
Content: signed links from curated resources and from text mining of abstracts (ExTRI2); counts in brackets are statements of an increase or a decrease

Activated targets (36):
- AXIN1 (axin 1): ExTRI2 (4 up, 0 down); PMID 32665357, 33144683
- BAX (BCL2 associated X, apoptosis regulator): ExTRI2 (2 up, 1 down); PMID 22869582, 21961024, 23098474, 26198983
- BBC3 (BCL2 binding component 3): ExTRI2; PMID 33387147
- CAMK2B (calcium/calmodulin dependent protein kinase II beta): ExTRI2; PMID 37923298
- CASP12 (caspase 12 (gene/pseudogene)): ExTRI2; PMID 33581266
- CASP7 (caspase 7): ExTRI2 (2 up, 0 down); PMID 16918502, 21484410
- CAT (catalase): ExTRI2; PMID 26198983
- CCN2 (cellular communication network factor 2): ExTRI2 (2 up, 0 down); PMID 32241463
- CD274 (CD274 molecule): ExTRI2; PMID 33298620
- CRMP1 (collapsin response mediator protein 1): ExTRI2; PMID 37923298
- CTCF (CCCTC-binding factor): ExTRI2; PMID 27687727
- CYP24A1 (cytochrome P450 family 24 subfamily A member 1): ExTRI2; PMID 16849588
- FBXO7 (F-box protein 7): GOA; PMID 26310625
- HIC1 (HIC ZBTB transcriptional repressor 1): ExTRI2; PMID 19819984
- HRK (harakiri, BCL2 interacting protein): ExTRI2; PMID 24085822
- HSD3B1 (hydroxy-delta-5-steroid dehydrogenase, 3 beta- and steroid delta-isomerase 1): ExTRI2; PMID 27044659
- IL17A (interleukin 17A): ExTRI2; PMID 31899195
- MAP2K7 (mitogen-activated protein kinase kinase 7): ExTRI2; PMID 16041367
- MAPK1 (mitogen-activated protein kinase 1): ExTRI2 (2 up, 1 down); PMID 23494124, 16041367, 27084680
- MAT1A (methionine adenosyltransferase 1A): ExTRI2; PMID 27981602
- NFE2L2 (NFE2 like bZIP transcription factor 2): ExTRI2 (3 up, 0 down); PMID 19327358, 23494124
- NOX4 (NADPH oxidase 4): ExTRI2; PMID 33548975
- OPA1 (OPA1 mitochondrial dynamin like GTPase): ExTRI2; PMID 31819158, 30714136
- PMAIP1 (phorbol-12-myristate-13-acetate-induced protein 1): ExTRI2 (4 up, 1 down); PMID 28619845, 26497683, 32648994, 33387147
- POTEF (POTE ankyrin domain family member F): ExTRI2; PMID 10952790
- PRKAA2 (protein kinase AMP-activated catalytic subunit alpha 2): ExTRI2; PMID 36950117, 21256116
- RAF1 (Raf-1 proto-oncogene, serine/threonine kinase): ExTRI2 (3 up, 0 down); PMID 28414306, 22410782, 19049963, 16041367
- SRC (SRC proto-oncogene, non-receptor tyrosine kinase): ExTRI2; PMID 26064897
- STAR (steroidogenic acute regulatory protein): ExTRI2; PMID 27044659, 8089867
- STOML2 (stomatin like 2): ExTRI2; PMID 25910759
- SYK (spleen associated tyrosine kinase): ExTRI2; PMID 24023254
- TP53 (tumor protein p53): ExTRI2 (3 up, 1 down); PMID 14500729, 20134482, 37508519, 30674441
- TP53I3 (tumor protein p53 inducible protein 3): ExTRI2 (2 up, 0 down); PMID 24388982, 25797244
- VDR (vitamin D receptor): ExTRI2 (2 up, 0 down); PMID 21552398
- XBP1 (X-box binding protein 1): ExTRI2; PMID 33581266
- ZHX2 (zinc fingers and homeoboxes 2): ExTRI2; PMID 16041367

Repressed targets (50):
- YY1 (YY1 transcription factor): ExTRI2 (0 up, 3 down); PMID 16918502
- IL6 (interleukin 6): ExTRI2 (1 up, 1 down); PMID 22311408, 37884196
- MAFG (MAF bZIP transcription factor G): ExTRI2 (0 up, 2 down); PMID 27981602
- NPEPPS (aminopeptidase puromycin sensitive): ExTRI2; PMID 22179832
- GFAP (glial fibrillary acidic protein): ExTRI2; PMID 37923298
- F2R (coagulation factor II thrombin receptor): ExTRI2; PMID 24732013
- FOS (Fos proto-oncogene, AP-1 transcription factor subunit): ExTRI2 (0 up, 2 down); PMID 26079882, 18464584
- TK1 (thymidine kinase 1): ExTRI2; PMID 28504694
- CTNNB1 (catenin beta 1): ExTRI2; PMID 33144683
- WNT16 (Wnt family member 16): ExTRI2 (0 up, 2 down); PMID 30556043
- WNT7A (Wnt family member 7A): ExTRI2 (0 up, 2 down); PMID 30556043
- KLK3 (kallikrein related peptidase 3): ExTRI2; PMID 16964284, 18487222
- TFAP2A (transcription factor AP-2 alpha): ExTRI2; PMID 26751773, 26766792
- ESR1 (estrogen receptor 1): ExTRI2 (0 up, 2 down); PMID 17486062, 17932104, 15141164
- NQO1 (NAD(P)H quinone dehydrogenase 1): ExTRI2 (1 up, 1 down); PMID 23494124
- SLC2A1 (solute carrier family 2 member 1): ExTRI2; PMID 34257070
- MYC (MYC proto-oncogene, bHLH transcription factor): ExTRI2 (0 up, 2 down); PMID 27981602
- AIF1 (allograft inflammatory factor 1): ExTRI2; PMID 37923298
- ERG (ETS transcription factor ERG): ExTRI2 (0 up, 3 down); PMID 36009515
- H19 (H19 imprinted maternally expressed transcript): ExTRI2; PMID 27687727
- AR (androgen receptor): ExTRI2, SIGNOR (3 up, 10 down); PMID 16964284, 28272969, 37373067, 22179832, 19635783
- OMA1 (OMA1 zinc metallopeptidase): ExTRI2; PMID 31819158, 30714136
- GADD45A (growth arrest and DNA damage inducible alpha): ExTRI2; PMID 29415747
- KLKB1 (kallikrein B1): ExTRI2 (0 up, 2 down); PMID 19635783
- RAC1 (Rac family small GTPase 1): ExTRI2; PMID 31134159
- CCND1 (cyclin D1): ExTRI2; PMID 20890892
- WNT9A (Wnt family member 9A): ExTRI2 (0 up, 2 down); PMID 37373067, 30556043
- WNT7B (Wnt family member 7B): ExTRI2; PMID 37373067
- CDC42 (cell division cycle 42): ExTRI2; PMID 31134159
- STAT3 (signal transducer and activator of transcription 3): ExTRI2 (1 up, 1 down); PMID 31899195, 22869582
- IGF2 (insulin like growth factor 2): ExTRI2 (0 up, 4 down); PMID 27687727
- TIMMDC1 (translocase of inner mitochondrial membrane domain containing 1): ExTRI2; PMID 33545050
- CYP11A1 (cytochrome P450 family 11 subfamily A member 1): ExTRI2 (1 up, 1 down); PMID 23254195, 27044659
- WNT10B (Wnt family member 10B): ExTRI2; PMID 37373067
- CYP19A1 (cytochrome P450 family 19 subfamily A member 1): ExTRI2 (1 up, 1 down); PMID 27044659, 23254195
- MAF (MAF bZIP transcription factor): ExTRI2 (0 up, 2 down); PMID 27981602
- BCL2L11 (BCL2 like 11): ExTRI2 (1 up, 1 down); PMID 26497683
- UCP2 (uncoupling protein 2): ExTRI2; PMID 26198983
- NFATC1 (nuclear factor of activated T cells 1): ExTRI2 (0 up, 2 down); PMID 26079882
- PITX1 (paired like homeodomain 1): ExTRI2; PMID 27802335
- IL1B (interleukin 1 beta): ExTRI2; PMID 37923298
- WNT10A (Wnt family member 10A): ExTRI2 (0 up, 2 down); PMID 30556043
- E2F1 (E2F transcription factor 1): ExTRI2 (0 up, 4 down); PMID 10523633, 14637159, 12466959
- PC (pyruvate carboxylase): ExTRI2 (0 up, 3 down); PMID 16420480
- KPNA4 (karyopherin subunit alpha 4): ExTRI2 (0 up, 2 down); PMID 19710421
- BCL2 (BCL2 apoptosis regulator): ExTRI2 (3 up, 4 down); PMID 22869582, 37957856, 20460739, 24096434, 23098474, 26198983
- INA (internexin neuronal intermediate filament protein alpha): ExTRI2 (0 up, 2 down); PMID 36009515
- HMOX1 (heme oxygenase 1): ExTRI2 (1 up, 1 down); PMID 23494124, 36209391
- BCL2L1 (BCL2 like 1): ExTRI2; PMID 22869582
- CXCL8 (C-X-C motif chemokine ligand 8): ExTRI2 (1 up, 4 down); PMID 30523154, 37884196

Targets with no sign in the literature, given a positive sign by the database's default rules (13):
- TFF1 (trefoil factor 1): ExTRI2; PMID 17932104
- STAG3 (STAG3 cohesin complex component): ExTRI2; PMID 32232334
- KCNH1 (potassium voltage-gated channel subfamily H member 1): ExTRI2; PMID 34835134
- CASP3 (caspase 3): ExTRI2; PMID 21914039
- FKBP8 (FKBP prolyl isomerase 8): ExTRI2; PMID 33259040
- HDAC4 (histone deacetylase 4): ExTRI2; PMID 26109312
- PAX2 (paired box 2): ExTRI2; PMID 22949832
- HPRT1 (hypoxanthine phosphoribosyltransferase 1): ExTRI2; PMID 23023002
- OCIAD1 (OCIA domain containing 1): ExTRI2; PMID 34034859
- FABP4 (fatty acid binding protein 4): ExTRI2; PMID 31118075
- AKT1 (AKT serine/threonine kinase 1): ExTRI2; PMID 28218425
- NPHS2 (NPHS2 stomatin family member, podocin): ExTRI2; PMID 24511133
- CDKN1A (cyclin dependent kinase inhibitor 1A): ExTRI2; PMID 35988448

Regulator: PHB1 (prohibitin 1)
